An enzyme

Reaction:
ATP + glycine + tRNAGly = AMP + diphosphate + glycyl-tRNAGly

Reactions in KEGG:
ATP + Glycine + tRNA(Gly) <=> AMP + Diphosphate + Glycyl-tRNA(Gly) (R03654)

Substrates:
ATP; glycine; tRNA(Gly)

Products:
AMP; diphosphate; glycyl-tRNA(Gly)

Pathways:
Aminoacyl-tRNA biosynthesis (map00970)

This enzyme is glycine---tRNA ligase.
EC 6.1.1.14
Class: Ligases > Forming carbon-oxygen bonds > Ligases forming aminoacyl-tRNA and related compounds
Systematic name: glycine:tRNAGly ligase (AMP-forming)
Also called: glycyl-tRNA synthetase; glycyl-transfer ribonucleate synthetase; glycyl-transfer RNA synthetase; glycyl-transfer ribonucleic acid synthetase; glycyl translase

Orthologs:
glycyl-tRNA synthetase (GARS, glyS1, K01880): human GARS1; budding yeast GRS1, GRS2; Arabidopsis AT1G29870, AT1G29880, AT3G44740
glycyl-tRNA synthetase (glyQS, K14164): Arabidopsis EDD1
glycyl-tRNA synthetase alpha chain (glyQ, K01878): E. coli glyQ
glycyl-tRNA synthetase beta chain (glyS, K01879): E. coli glyS

History:
EC 6.1.1.14 created 1972

References:
FRASER MJ. Glycyl-RNA synthetase of rat liver: partial purification and effects of some metal ions on its activity. Can J Biochem Physiol 41:1123-33 (1963) PMID:13959340
Niyomporn B et al. Biosynthesis of the peptidoglycan of bacterial cell walls. IX. Purification and properties of glycyl transfer ribonucleic acid synthetase from Staphylococcus aureus. J Biol Chem 243:773-8 (1968) PMID:4295604
